Conceptual flow diagram (based on the data presented herein) depicting mechanistic link between p38 MAPK and IL-R signaling pathway activated by oxalate in HK-2 cells
Oxalate upregulates expression of IL-2Rβ and activates IL-2R signaling in HK-2 cells, a line of human renal epithelial cells. Sweaty Koul, et al. Am J Physiol Renal Physiol. 2014 May 1;306(9):F1039-F1046. PMC4010678, F7

Conceptual flow diagram (based on the data presented herein) depicting mechanistic link between p38 MAPK and IL-R signaling pathway activated by oxalate in HK-2 cells. Increased luminal oxalate levels may either lead to increased intracellular oxalate levels or may trigger p38 MAPK activation by acting on cell membranes; however, exact mechanisms have not been established. In any case, activated p38 MAPK may result in phosphorylation and activation of transcription factors that drive transcriptional activation of IL-2Rβ and consequent increase in IL-2Rβ protein levels.

Possible Homo sapiens genes, matched automatically to the figure's text: MAPK14, MAPK11, STAT5A, TF, MAPK9, MAPK3, MAPK10, MAPK8, TYK2, MAPK12, JAK3, MAPK1, JAK1, STAT5B, MAPK13, IL2RB, JAK2
